Reaction: beta-D-glucose (MNXM1364060) + Lotaustralin (MNXM727347) = Neolinustatin (MNXM739136) + H2O (WATER)
Mass and charge balanced.
Compounds:
- beta-D-glucose (MNXM1364060; chebi:15903), C6H12O6, charge 0, SMILES OC[C@H]1O[C@@H](O)[C@H](O)[C@@H](O)[C@@H]1O
- Lotaustralin (MNXM727347; chebi:6542), C11H19NO6, charge 0, SMILES CC[C@](C)(C#N)O[C@@H]1O[C@H](CO)[C@@H](O)[C@H](O)[C@H]1O
- Neolinustatin (MNXM739136; chebi:7506), C17H29NO11, charge 0, SMILES CC[C@](C)(C#N)O[C@@H]1O[C@H](CO[C@@H]2O[C@H](CO)[C@@H](O)[C@H](O)[C@H]2O)[C@@H](O)[C@H](O)[C@H]1O
- H2O (WATER; mnx:WATER), H2O, charge 0, SMILES [H]O[H]

The same reaction in each source database:
- ModelSEED: H2O + Neolinustatin = beta-D-Glucose + Lotaustralin

Names: neolinustatin beta-diglucosidase; RXN-13603.r; RXN-13603.c; beta-glucosidase
EC numbers: 3.2.1.21 (beta-glucosidase)
Source identifiers: ModelSEED rxn37737, ModelSEED rxn39036
MetaNetX MNXR182451
